Relations of Homo sapiens STMND1 in Comparative Toxicogenomics Database, through Pathway Commons

STMND1 is affected by benzo[a]pyrene [PMID 30453624]; bisphenol A [PMID 31601247]; butanal [PMID 26079696]; fulvestrant [PMID 31601247]; tunicamycin [PMID 29453283].